10-methyl-trans-undec-2-enoyl-ACP (cpd11560) in ModelSEED biochemistry

formula C23H41N2O8PRS, charge -1, mass 537.0

Formed in:
- 10-methyl-3-hydroxy-undecanoyl-ACP <=> H2O + 10-methyl-trans-undec-2-enoyl-ACP (rxn05423, EC 4.2.1.0)
Consumed in:
- NADPH + H+ + 10-methyl-trans-undec-2-enoyl-ACP <=> NADP + 10-methyl-undecanoyl-ACP (rxn05424, EC 1.3.1.0)
- NADH + H+ + 10-methyl-trans-undec-2-enoyl-ACP <=> NAD + 10-methyl-undecanoyl-ACP (rxn05448, EC 1.3.1.0)